# CDC20 (cell division cycle 20)

Organism: Homo sapiens
Source: UbiBrowser, known E3 ligase substrates

E3 family: CDC20

Substrates (22):
- CDKN1B (cyclin dependent kinase inhibitor 1B): PMID 22199232
- PTTG1 (PTTG1 regulator of sister chromatid separation, securin): APC(cdh1) targeted cdc20 for degradation, but did not target securin or cyclin B1; PMID 17891138
- KMT2A (lysine methyltransferase 2A): PMID 17908926
- BUB1B (BUB1 mitotic checkpoint serine/threonine kinase B): To prevent chromosome missegregation due to early degradation of cyclin B and securin, mitotic checkpoint protein complexes consisting of BubR1, Bub3 and Mad2 bind to and inhibit APC(Cdc20) until all chromosomes are properly attached to the mitotic spindle and aligned in the metaphase plate; PMID 16856867
- CCNB1 (cyclin B1): The spindle assembly checkpoint (SAC) acts on the APC/C co-activator, Cdc20 (cell division cycle 20), to block the degradation of metaphase substrates (for example, cyclin B1 and securin), but not others (for example, cyclin A); PMID 21336306
- RASSF1 (Ras association domain family member 1): Paradoxically, RASSF1A was also demonstrated to be ubiquitinated by APC/C(Cdc20) in vitro and degraded at prometaphase despite of active spindle checkpoint presence; PMID 21874044
- PHF8 (PHD finger protein 8): PMID 23979597
- TRRAP (transformation/transcription domain associated protein): PMID 23318449
- SP100 (SP100 nuclear body protein): Our results suggested that sp100 is a novel substrate of Cdc20 and it is degraded by the ubiquitination pathway; PMID 22086178
- NEUROD2 (neuronal differentiation 2): PMID 22199232
- AXIN2 (axin 2): PMID 22322943
- CENPF (centromere protein F): Cdc20 is required for the post-anaphase, KEN-dependent degradation of centromere protein F.; PMID 20053638
- NEK2 (NIMA related kinase 2): Early mitotic degradation of Nek2A depends on Cdc20-independent interaction with the APC/C; PMID 16648845
- HLA-DRB4 (major histocompatibility complex, class II, DR beta 4): PMID 22545099
- REV1 (REV1 DNA directed polymerase): Overexpression of APC coactivator CDH1 or CDC20 promotes polyubiquitination and proteosomal degradation of REV1; PMID 23287467
- RUNX1 (RUNX family transcription factor 1): A phospho-mimic protein, AML1-4D, can be targeted by Cdc20 or Cdh1; PMID 17015473
- GMNN (geminin DNA replication inhibitor): The overexpression of ubi-R11 in human 293T cells impedes the Cdh1-dependent degradation of the APC/C substrates geminin, Plk1, and securinΔD; PMID 18485873
- CDKN1A (cyclin dependent kinase inhibitor 1A): APC/C(Cdc20) controls the ubiquitin-mediated degradation of p21 in prometaphase; PMID 17679094
- CCNA2 (cyclin A2): PMID 19826003
- E2F1 (E2F transcription factor 1): CDC20 can target E2F1 for degradation during prometaphase. E2F1 can be modified by K11-linkage specific ubiquitin chain formation (Ub-K11).; PMID 22580462
- MAP1LC3A (microtubule associated protein 1 light chain 3 alpha): Furthermore, we found that CDC20 directly targeted LC3, a key regulator of autophagy, and promoted LC3 ubiquitination and degradation by the proteasome, which inhibited autophagy leading to hypertrophy; PMID 30613277
- MCL1 (MCL1 apoptosis regulator, BCL2 family member): Mcl-1 destruction during mitotic arrest requires proteasome activity and is dependent on Cdc20/Fizzy, which mediates recognition of mitotic substrates by the anaphase-promoting complex/cyclosome (APC/C) E3 ubiquitin ligase; PMID 20526282
